Propanoate metabolism in Mycobacterium tuberculosis
Subsystem of Rienksma2014 - Genome-scale constraint-based metabolic model of M.tuberculosis (BioModels MODEL1411110000), a genome-scale metabolic model of Mycobacterium tuberculosis. It holds 3 reactions and 2 genes.

1. R00993, EC 1.2.3.-
   2 Orthophosphate + 2 2-Oxobutanoate + Oxygen -> 2 Water + 2 CO2 + 2 Propanoyl phosphate  (cytoplasm)

2. R04424, EC 4.2.1.79
   2-Methylcitrate <-> Water + (Z)-But-2-ene-1,2,3-tricarboxylate  (cytoplasm)
   Genes: Rv1130

3. R01353, EC 2.7.2.1
   ATP + Propanoate -> ADP + Propanoyl phosphate  (cytoplasm)
   Genes: Rv0409

Genes: Rv1130, Rv0409